Signaling by Peptide YY
Organism: Homo sapiens
Source: CellPhoneDB v5

Ligand -> receptor pairs (+ joins subunits):
1. PPY -> NPY1R (ligand-receptor)
2. PPY -> NPY2R (ligand-receptor)
3. PPY -> NPY4R (ligand-receptor)
4. PPY -> NPY5R (ligand-receptor)
5. PYY -> NPY1R (ligand-receptor)
6. PYY -> NPY2R (ligand-receptor)
7. PYY -> NPY4R (ligand-receptor)
8. PYY -> NPY5R (ligand-receptor)

Ligand-side genes: PPY (Pancreatic polypeptide prohormone); PYY (Peptide YY)
Receptor genes: NPY1R (Neuropeptide Y receptor type 1); NPY2R (Neuropeptide Y receptor type 2); NPY4R (Neuropeptide Y receptor type 4); NPY5R (Neuropeptide Y receptor type 5)